SynGO synapse annotation of Kpna2
GO-CAM causal activity model. Organism: Mus musculus.
Rationale: Authors show, using a specific antibody, that importin alpha 2 is present in rat forebrain synaptosomal and PSD fractions. In primary hippocampal cultures, immunoreactivity of importin alpha 2 colocalized with the postsynaptic density marker PSD-95. Altogether, this data supports the localization of importin alpha 1 in the postsynaptic region.. Experimental description: From M&M and results sections: -Rabbit polyclonal antibodies were generated against mouse importin 2 (mPendulin). -Primary cultured hippocampal neurons were prepared from P0-P1 Black 6 mouse or Sprague-Dawley rat pups. -Synaptosome and postsynaptic density (PSD) fractions were prepared from adult rat forebrain. 13/6/2017 Pim - There are two species that are featured in this paper (rat and mouse). I allowed annotation to mouse based on the confocal data.
Gene products: Kpna2

Annotated activities:
1. activity of Kpna2 [PMID 15603742]
   occurs in: postsynaptic density (part of forebrain) [PMID 15603742]